Organism: Escherichia coli K-12 MG1655
Location: Cell inner membrane; Multi-pass membrane protein
General function: Involved in transporter activity
Specific function: Transports acetate

Metabolites
Acetic acid

Gene Ontology
Component: cell part; integral to membrane; integral to plasma membrane; intrinsic to membrane; membrane; membrane part
Function: transporter activity
Process: establishment of localization; transmembrane transport; transport

References
PMID 18245285

Protein: Cation/acetate symporter ActP (actP, ECDH10B_4257, UniProt B1XCV3); also called Acetate permease, Acetate transporter ActP